Protein complexes predicted from mass spectrometry experiments, hu.MAP 3.0, confidence level 3 of 6 (1 is the highest)
Organism: Homo sapiens
Each line gives the genes, then the name.

ATP1A3, NDRG3 -> Complex 07960.1
POLA1, PRIM1, PRIM2, POLA2, PRMT2IP, PRR12 -> Complex 07961.1
VWA5A, TXNL4B -> Complex 07962.1
NEMF, DEK, CAPRIN1, RTRAF, RTCB -> Complex 07963.1
MAPKAPK2, PHF3 -> Complex 07964.1
GMPS, UBE2L3, PTPN11 -> Complex 07965.1
FGFBP1, BBX -> Complex 07966.1
ZRANB2, SRSF11, RP9, ARGLU1, SRRM2 -> Complex 07967.1
MYL6, MYH14 -> Complex 07968.1
MACROH2A1, H3-7 -> Complex 07969.1
CBX4, CBX7, P35226, PCGF2, PHC1, CBX2, SFMBT2, PHC2, PHC3, SCMH1, SCML1 -> Complex 07970.1
FGR, RPE65, USP16 -> Complex 07971.1
PPL, ACP3, CALML3, SERPINB3, POF1B, S100A16, PKP3 -> Complex 07972.1
NCBP1, PABPC1L, PAIP2, MKRN2, PAIP1, MKRN1 -> Complex 07973.1
COA6, C16orf54, HSDL2, LHFPL4, PTER, TCEAL4, RBP7 -> Complex 07974.1
EFNA2, MGAT2, RDH14 -> Complex 07975.1
P01562, IFNA5, IFNA17 -> Complex 07976.1
SCAMP3, LTN1, LMNB1, SLC7A5, SLC35F6, SLC39A7, YIPF5, TECR -> Complex 07977.1
KIF3C, KIF3B, LYG1, KIFAP3, KIF3A -> Complex 07978.1
ZBED4, LMO2, MN1, GORAB, MEX3C, IPMK, RBCK1 -> Complex 07979.1
ADAM9, EXT1 -> Complex 07980.1
ZNF785, CYP24A1, KIF7, BEND3, GTF3C6, SMARCAD1, PDZRN3 -> Complex 07981.1
GXYLT2, GAL, MGAT4C, PCSK1N -> Complex 07982.1
KHK, RAB3GAP2 -> Complex 07983.1
RUSF1, ITM2C, PISD -> Complex 07984.1
FCHSD2, DNMBP, SNX33, SNX9 -> Complex 07985.1
ASXL2, MBD6, MBD5 -> Complex 07986.1
PLXNA2, GPLD1, AVL9, TAFA4, TM7SF3, NRXN3 -> Complex 07987.1
LAD1, FLNA, ACTG1, DIXDC1, MICAL3, HSPB7 -> Complex 07988.1
RRM1, RRM2, FBXO48, RRM2B -> Complex 07989.1
LGALS9, ADCY9, LGALS9C, SIGIRR -> Complex 07990.1
MMP8, SMIM8 -> Complex 07991.1
SETX, MAP3K4 -> Complex 07992.1
P51784, GPSM2, TCEAL1, ZUP1, SCNM1, SBNO2 -> Complex 07993.1
ZNF253, ZNF888, ZNF12, ZNF528, SPIN3, ZNF324B -> Complex 07994.1
PROM1, SIGLECL1, MDFIC -> Complex 07995.1
USP27X, ATXN7L3, ATXN7L2, USP51, ATXN7L3B, ENY2, ATXN7L1, USP22 -> Complex 07996.1
KDM5C, LASP1, USP34, ZNF764 -> Complex 07997.1
PPFIA3, FECH, PPP2R1A, PPP2R1B, PPP4C, PPP2CB, PPP2CA, IGBP1, FOXC1, PPFIA1, SERTAD2, PPP2R5D, CCDC6, SGO2, SGO1, IER5, ANKLE2, PPP4R1, PABIR1, FOXC2, IER2, PRR14, SERTAD4, TBCCD1, PPP2R2C, PPME1 -> Complex 07998.1
ACOT11, FGFBP2 -> Complex 07999.1
